Candidate Homo sapiens genes, from OCR of the figure and alias matching: BAK1

Caption: Scheme of signaling pathways triggered by biotic- and abiotic-tested LRR-RLKs and crosstalk among them. The LRR-RLKs regulate various plant processes, including growth, development, and responses to biotic and abiotic stresses. After perceiving abiotic and/or biotic stimuli by the LRR-RLKs, activation of diverse signaling, such as MAPK activation (BAK1, PEPR1/2, SERK4), Ca2+ influx (BAK1), reactive oxygen species (ROS) production (RPK1, BAK1, RLK7, SOBIR1), BR signaling (BRI1, SERK2, SERK4), ABA signaling (KIN7, PXL2, RPK1, BRI1, SERK2, BAK1), jasmonate (JA), and salicylate (SA) (PEPR1/2, LRR1, PSKR1) occurs. Some LRR-RLKs may activate several signaling pathways depending on the type of stimuli: RPK1-ABA and ROS pathways; BRI and SERK2—ABA and BR pathway; PEPR1/2—MAPK and JA/SA pathway, SERK4—BR and MAPK pathway, BAK1-BR signaling, Ca2+ and MAPK pathways. Senescence may be associated with SARK and BIR1. Defense mechanisms against biotic stress stimuli are mediated by JA, SA, ROS, and MAPK pathways, and also additionally followed by LRR-RLKs: NIK1, EFR, RLP23, RLK902, NIK3, and FSL2. Yellow color indicates tested abiotic stimuli, blue color is for tested biotic stimuli, and green for both stimuli.
Paper: Receptor-like Kinases (LRR-RLKs) in Response of Plants to Biotic and Abiotic Stresses. Aigerim Soltabayeva, et al. Plants (Basel). 2022 Oct;11(19):2660. PMC9572924, F1
Pathway figure: Receptor-like Kinases (LRR-RLKs) in Response of Plants to Biotic and Abiotic Stresses
